# cAMP-dependent protein kinase
EC 2.7.11.11
Class: Transferases > Transferring phosphorus-containing groups > Protein-serine/threonine kinases
Systematic name: ATP:protein Ser/Thr-phosphotransferase (3',5'-cAMP-dependent)
Also called: PKA; protein kinase A; PKA catalytic (C) subunit; A kinase; ATP:protein phosphotransferase (cAMP-dependent)

Reaction
- ATP + a [protein]-(L-serine/L-threonine) = ADP + a [protein]-(L-serine/L-threonine) phosphate

Reactions in KEGG
- ATP + Protein <=> ADP + Phosphoprotein (R00162)

Substrates
- ATP; [protein]-(L-serine/L-threonine)

Products
- ADP; [protein]-(L-serine/L-threonine) phosphate

Comment
- This eukaryotic enzyme recognizes the sequence -Arg-Arg-X-Ser*/Thr*-Hpo, where * indicates the phosphorylated residue and Hpo indicates a hydrophobic residue.The inactive holoenzyme is a heterotetramer composed of two regulatory (R) subunits and two catalytic (C) subunits. Each R subunit occludes the active site of a C subunit and contains two binding sites for 3',5'-cyclic-AMP (cAMP). Binding of cAMP activates the enzyme by causing conformational changes that release two free monomeric C subunits from a dimer of the R subunits, i.e. R2C2 + 4 cAMP = R2(cAMP)4 + 2 C. Activity requires phosphorylation of a conserved Thr in the activation loop (T-loop) sequence (Thr198 in human Calpha; Thr224 in budding yeast Tpk2), installed by auto-phosphorylation or by the 3-phosphoinositide-dependent protein kinase-1 (PDPK1). Certain R2C2 combinations can be localized to particular subcellular regions by their association with diverse species of 'A Kinase-Anchoring Proteins' (AKAPs). The enzyme has been characterized from many organisms. Humans have three C units (Calpha, Cbeta, and Cgamma) encoded by the paralogous genes PRKACA, PRKACB and PRKACG, respectively, and four R subunits (R1alpha, RIbeta, RIIalpha and RIIbeta), encoded by PKRAR1A, PKRAR1B, PKRAR2A and PKRAR2B, respectively. Yeast (Saccharomyces cerevisiae) has three C subunits (Tpk1, Tpk2, and Tpk3) encoded by the paralogous genes TPK1, TPK2 and TPK3, respectively, and a single R subunit (Bcy1) encoded by the BCY1 gene. Some validated substrates of the enzyme include cAMP-response element-binding protein (CREB), phosphorylase kinase alpha subunit (PHKA), and tyrosine 3-monooxygenase (TH) in mammals; Adr1, Whi3, Nej1, and Pyk1 in yeast.

Orthologs
- protein kinase A (PKA, K04345): human PRKACA, PRKACB, PRKACG, PRKX; budding yeast TPK1, TPK3, TPK2
- protein kinase X (PRKX, K19584): human PRKX

History
- EC 2.7.11.11 created 2005 (EC 2.7.1.37 part-incorporated 2005), modified 2022

References
- Krebs EG. The Albert Lasker Medical Awards. Role of the cyclic AMP-dependent protein kinase in signal transduction. JAMA 262:1815-8 (1989) PMID:2550680
- Technikova-Dobrova Z et al. Cyclic adenosine monophosphate-dependent phosphorylation of mammalian mitochondrial proteins: enzyme and substrate characterization and functional role. Biochemistry 40:13941-7 (2001) PMID:11705384
- Smith FD et al. Discovery of cellular substrates for protein kinase A using a peptide array screening protocol. Biochem J 438:103-10 (2011) PMID:21644927
- Broach JR. Nutritional control of growth and development in yeast. Genetics 192:73-105 (2012) PMID:22964838
- Embogama DM and Pflum MK. K-BILDS: A Kinase Substrate Discovery Tool. Chembiochem 18:136-141 (2017) PMID:27860220
- Taylor SS et al. From structure to the dynamic regulation of a molecular switch: A journey over 3 decades. J Biol Chem 296:100746 (2021) PMID:33957122
- Ramms DJ et al. Galphas-Protein Kinase A (PKA) Pathway Signalopathies: The Emerging Genetic Landscape and Therapeutic Potential of Human Diseases Driven by Aberrant Galphas-PKA Signaling. Pharmacol Rev 73:155-197 (2021) PMID:34663687
